Organism: Methanosarcina acetivorans (strain ATCC 35395 / DSM 2834 / JCM 12185 / C2A)

Member: Probable S-methyl-5'-thioinosine phosphorylase, gene MA_1409, UniProt Q8TQX8, EC 2.4.2.44
  S-methyl-5'-thioinosine + phosphate => 5-(methylsulfanyl)-alpha-D-ribose 1-phosphate + hypoxanthine [RHEA:30643]
  Evidence for the pathway: by sequence model

Pathway: purine nucleoside salvage (purine metabolism) in Methanosarcina acetivorans (strain ATCC 35395 / DSM 2834 / JCM 12185 / C2A).
